Causal activity model. Organism: Homo sapiens.

1. receptor ligand activity, enabled by IGFBP5 [direct assay: PMID 36949068]
   input: ROR1 [PMID 36949068]
   occurs in: extracellular region [PMID 36949068]
   part of: cell population proliferation [PMID 36949068]
   directly positively regulates (+) step 2 (ROR1 signaling receptor activity) [direct assay: PMID 36949068]

2. signaling receptor activity, enabled by ROR1 [direct assay: PMID 36949068]
   occurs in: plasma membrane [PMID 27162350]
   part of: cell population proliferation [PMID 36949068]
   directly positively regulates (+) step 3 (ERBB2 protein tyrosine kinase activity) [direct assay: PMID 36949068]

3. protein tyrosine kinase activity, enabled by ERBB2 [direct assay: PMID 12000754]
   occurs in: plasma membrane [PMID 20010870]
   part of: cell population proliferation [PMID 36949068]
   indirectly positively regulates (+) step 4 (CREB1 DNA-binding transcription activator activity, RNA polymerase II-specific) [direct assay: PMID 12000754]

4. DNA-binding transcription activator activity, RNA polymerase II-specific, enabled by CREB1 [direct assay: PMID 19861239]
   input: ETV5 [PMID 36949068]; FBXW9 [PMID 36949068]
   occurs in: nucleus [PMID 8798441]

Gene products: CREB1, ERBB2, ETV5, FBXW9, IGFBP5, ROR1

Model: ROR1 activation by IGFB5 leading to cell proliferation (Human)